Organism: Homo sapiens

Complexes listed under this subunit:
- [this subunit] x2 [PDB; PDB:6v1d, PDB:1hi7]

Subunit: TFF1